# phosphoglycolate phosphatase
KEGG ortholog K28203
EC: 3.1.3.18

## Reactions catalysed
2-Phosphoglycolate + H2O <=> Glycolate + Orthophosphate (R01334)

## Pathways
Glyoxylate and dicarboxylate metabolism (map00630)
Metabolic pathways (map01100)

## Functional classification
Enzymes > 3. Hydrolases > 3.1  Acting on ester bonds > 3.1.3  Phosphoric-monoester hydrolases > 3.1.3.18  phosphoglycolate phosphatase

## Cross-references
COG: COG0647
GO: 0008967

## References
Michimori Y et al. Removal of phosphoglycolate in hyperthermophilic archaea. Proc Natl Acad Sci U S A 121:e2311390121 (2024) PMID:38593075
